Clofarabine
Homo sapiens, Comparative Toxicogenomics Database, MeSH D000077866

Clofarabine results in decreased expression of protein:
- MCL1 (PMID 25408576)

Clofarabine affects the activity of protein:
- TP53 (PMID 35435491)

Interactions in context:
- [Clofarabine co-treated with fludarabine co-treated with Busulfan] results in increased cleavage of ANP32B protein (PMID 20933509)
- [Clofarabine co-treated with fludarabine co-treated with Busulfan] results in increased phosphorylation of ATM protein (PMID 20933509)
- BCL2L1 protein affects the reaction [[Clofarabine co-treated with Resveratrol] results in increased activity of CASP3 protein] (PMID 25408576)
- BCL2L1 protein affects the reaction [[Clofarabine co-treated with Resveratrol] results in increased activity of CASP7 protein] (PMID 25408576)
- [Clofarabine co-treated with Resveratrol] inhibits the reaction [BCL2L1 mutant form results in increased expression of MCL1 protein] (PMID 25408576)
- [Clofarabine co-treated with Resveratrol] promotes the reaction [BCL2L1 mutant form results in increased activity of CASP3 protein] (PMID 25408576)
- [Clofarabine co-treated with Resveratrol] promotes the reaction [BCL2L1 mutant form results in increased activity of CASP7 protein] (PMID 25408576)
- [Clofarabine co-treated with Resveratrol] promotes the reaction [BCL2L1 mutant form results in increased cleavage of CASP3 protein] (PMID 25408576)
- benzyloxycarbonyl-valyl-alanyl-aspartic acid inhibits the reaction [[Resveratrol co-treated with Clofarabine] promotes the reaction [MCL1 mutant form results in increased activity of CASP3 protein]] (PMID 24924397)
- benzyloxycarbonyl-valyl-alanyl-aspartic acid inhibits the reaction [[Resveratrol co-treated with Clofarabine] results in increased activity of CASP3 protein] (PMID 24924397)
- [Clofarabine co-treated with fludarabine co-treated with Busulfan] results in increased cleavage of CASP3 protein (PMID 20933509)
- [Clofarabine co-treated with Resveratrol] results in increased activity of CASP3 protein (PMID 25408576)
- MCL1 mutant form promotes the reaction [[Resveratrol co-treated with Clofarabine] results in increased cleavage of CASP3 protein] (PMID 24924397)
- [Resveratrol co-treated with Clofarabine] promotes the reaction [MCL1 mutant form results in increased activity of CASP3 protein] (PMID 24924397)
- [Resveratrol co-treated with Clofarabine] results in increased cleavage of and results in increased activity of CASP3 protein (PMID 24924397)
- [Resveratrol co-treated with Clofarabine] results in increased expression of CASP3 protein modified form (PMID 24239893)
- benzyloxycarbonyl-valyl-alanyl-aspartic acid inhibits the reaction [[Resveratrol co-treated with Clofarabine] promotes the reaction [MCL1 mutant form results in increased activity of CASP7 protein]] (PMID 24924397)
- benzyloxycarbonyl-valyl-alanyl-aspartic acid inhibits the reaction [[Resveratrol co-treated with Clofarabine] results in increased activity of CASP7 protein] (PMID 24924397)
- [Clofarabine co-treated with Resveratrol] results in increased activity of CASP7 protein (PMID 25408576)
- [Resveratrol co-treated with Clofarabine] promotes the reaction [MCL1 mutant form results in increased activity of CASP7 protein] (PMID 24924397)
- [Resveratrol co-treated with Clofarabine] results in increased activity of CASP7 protein (PMID 24924397)
- [Clofarabine co-treated with fludarabine co-treated with Busulfan] results in increased cleavage of CASP9 protein (PMID 20933509)
- [Resveratrol co-treated with Clofarabine] results in decreased expression of CCND1 protein (PMID 23146690)
- [Clofarabine co-treated with fludarabine co-treated with Busulfan] results in increased phosphorylation of CDC25B protein (PMID 20933509)
- 2-(4-morpholinyl)-8-phenyl-4H-1-benzopyran-4-one promotes the reaction [[Resveratrol co-treated with Clofarabine] results in decreased expression of CDKN1A protein] (PMID 23146690)
- [Clofarabine co-treated with fludarabine co-treated with Busulfan] results in increased expression of CDKN1A protein (PMID 20933509)
- [Resveratrol co-treated with Clofarabine] results in decreased expression of CDKN1A protein (PMID 23146690)
- [Clofarabine co-treated with fludarabine co-treated with Busulfan] results in increased phosphorylation of CHEK1 protein (PMID 20933509)
- [Clofarabine co-treated with fludarabine co-treated with Busulfan] results in increased phosphorylation of CHEK2 protein (PMID 20933509)
- [Clofarabine co-treated with fludarabine] results in increased phosphorylation of CHEK2 protein (PMID 20933509)
- [Clofarabine co-treated with fludarabine co-treated with Busulfan] results in increased expression of H2AX protein (PMID 20933509)
- benzyloxycarbonylleucyl-leucyl-leucine aldehyde inhibits the reaction [Clofarabine promotes the reaction [Resveratrol results in decreased expression of MCL1 protein]] (PMID 25408576)
- benzyloxycarbonylleucyl-leucyl-leucine aldehyde inhibits the reaction [[Resveratrol co-treated with Clofarabine] results in decreased expression of MCL1 protein] (PMID 24924397)
- benzyloxycarbonylleucyl-leucyl-leucine aldehyde inhibits the reaction [Resveratrol promotes the reaction [Clofarabine results in decreased expression of MCL1 protein]] (PMID 25408576)
- benzyloxycarbonylleucyl-leucyl-leucine aldehyde promotes the reaction [[Resveratrol co-treated with Clofarabine] results in increased expression of MCL1 protein] (PMID 24924397)
- Clofarabine promotes the reaction [Resveratrol results in decreased expression of MCL1 protein] (PMID 25408576)
- MCL1 mutant form promotes the reaction [[Resveratrol co-treated with Clofarabine] results in increased cleavage of PARP1 protein] (PMID 24924397)
- [Resveratrol co-treated with Clofarabine co-treated with Cycloheximide] results in decreased expression of MCL1 protein (PMID 24924397)
- [Resveratrol co-treated with Clofarabine] results in decreased expression of MCL1 protein (PMID 24924397)
- [Resveratrol co-treated with Clofarabine] results in increased expression of MCL1 protein (PMID 24924397)
- Resveratrol promotes the reaction [Clofarabine results in decreased expression of MCL1 protein] (PMID 25408576)
- [Resveratrol co-treated with Clofarabine] results in decreased expression of MET protein (PMID 23146690)
- [Clofarabine co-treated with fludarabine co-treated with Busulfan] results in decreased expression of MYC protein (PMID 20933509)
- [Clofarabine co-treated with fludarabine co-treated with Busulfan] results in increased cleavage of PARP1 protein (PMID 20933509)
- [Resveratrol co-treated with Clofarabine] results in increased cleavage of PARP1 protein (PMID 24924397)
- [Resveratrol co-treated with Clofarabine] results in increased expression of PARP1 protein modified form (PMID 24239893)
- [Clofarabine co-treated with fludarabine co-treated with Busulfan] results in increased phosphorylation of SMC1A protein (PMID 20933509)
- [Clofarabine co-treated with fludarabine co-treated with Busulfan] results in increased phosphorylation of SMC3 protein (PMID 20933509)
- [Resveratrol co-treated with Clofarabine] affects the localization of SP1 protein (PMID 23146690)
- [Resveratrol co-treated with Clofarabine] results in decreased expression of SP1 protein (PMID 23146690)
- [Resveratrol co-treated with Clofarabine] affects the localization of TP53 protein modified form (PMID 24239893)
- [Resveratrol co-treated with Clofarabine] results in increased expression of and results in increased activity of TP53 protein modified form (PMID 24239893)
- TP53 protein affects the susceptibility to [Resveratrol co-treated with Clofarabine] (PMID 24239893)
- [Clofarabine co-treated with fludarabine co-treated with Busulfan] results in decreased expression of XIAP protein (PMID 20933509)

Effects on cell and tissue processes:
- benzyloxycarbonyl-valyl-alanyl-aspartic acid inhibits the reaction [MCL1 protein affects the reaction [[Resveratrol co-treated with Clofarabine] results in increased apoptotic process]], in Lung, Cell Line, Tumor (PMID 24924397)
- benzyloxycarbonyl-valyl-alanyl-aspartic acid inhibits the reaction [[Resveratrol co-treated with Clofarabine] affects apoptotic process], in Epithelial Cells, Cell Line, Transformed (PMID 24924397)
- benzyloxycarbonyl-valyl-alanyl-aspartic acid inhibits the reaction [[Resveratrol co-treated with Clofarabine] results in increased apoptotic process], in Lung, Cell Line, Tumor (PMID 24924397)
- [Clofarabine co-treated with Resveratrol] promotes the reaction [MCL1 protein affects the reaction [BCL2L1 protein affects apoptotic process]], in Lung, Cell Line, Tumor (PMID 25408576)
- [Clofarabine co-treated with Resveratrol] results in increased apoptotic process, in Lung, Cell Line, Tumor (PMID 25408576)
- MCL1 protein affects the reaction [[Resveratrol co-treated with Clofarabine] affects apoptotic process], in Epithelial Cells, Cell Line, Transformed (PMID 24924397)
- MCL1 protein affects the reaction [[Resveratrol co-treated with Clofarabine] results in increased apoptotic process], in Lung, Cell Line, Tumor (PMID 24924397)
- [Resveratrol co-treated with Clofarabine] affects apoptotic process, in Epithelial Cells, Cell Line, Transformed (PMID 24924397)
- [Resveratrol co-treated with Clofarabine] results in increased apoptotic process, in Lung, Cell Line, Tumor (PMID 24924397)
- Clofarabine results in increased cell death, in Blood, Cell Line, Tumor (PMID 27099147)
- Clofarabine results in decreased cell population proliferation, in Lung, Cell Line, Tumor (PMID 25408576)
- [Resveratrol co-treated with Clofarabine] affects cell population proliferation, in Epithelial Cells, Cell Line, Transformed (PMID 24924397)
- [Resveratrol co-treated with Clofarabine] promotes the reaction [BCL2L1 mutant form results in decreased cell population proliferation], in Lung, Cell Line, Tumor (PMID 25408576)
- [Resveratrol co-treated with Clofarabine] promotes the reaction [MCL1 mutant form results in decreased cell population proliferation], in Lung, Cell Line, Tumor (PMID 24924397)
- [Resveratrol co-treated with Clofarabine] results in decreased cell population proliferation, in Lung, Cell Line, Tumor (PMID 24924397)
- Resveratrol promotes the reaction [Clofarabine results in decreased cell population proliferation], in Lung, Cell Line, Tumor (PMID 25408576)
- [Resveratrol co-treated with Clofarabine] affects nuclear fragmentation involved in apoptotic nuclear change, in Epithelium, Cell Line, Tumor (PMID 24239893)
- [Resveratrol co-treated with Clofarabine] affects regulation of cell cycle, in Epithelium, Cell Line, Tumor (PMID 24239893)
